iAM_Pv461: Aminosugar metabolism
Organism: Plasmodium vivax Sal-1
2 reactions and 2 genes.
The model file names no subsystems; reactions are grouped by the subsystem or pathway that their identifiers have in BiGG, VMH, KEGG or MetaCyc, so a group may be only a fragment of its pathway.

1. Hexokinase (D-glucosamine:ATP), EC 2.7.1.1, 2.7.1.8
   ATP + D-Glucosamine → ADP + D-Glucosamine 6-phosphate + H+  (cytosol)
   Genes: PVX_114315

2. CHTNASE
   Chtn c + 2 H2O → 3 N-Acetyl-D-glucosamine  (cytosol)
   Genes: PVX_087680